LrEVs cross the BBB via PGN-TLR2 interaction on brain ECs
Extracellular vesicles: Revolutionizing targeted therapy for ischemic stroke. Ju Bai, et al. Acta Pharm Sin B. 2026 May;16(5). PMC13198279, F11

LrEVs cross the BBB via PGN-TLR2 interaction on brain ECs. In the ischemic brain, they protect neurons by scavenging ROS and modulating microglial polarization through the MAPK/NFκB pathways. At the same time, LrEVs suppress CCL2 expression, reduce infiltration of peripheral macrophages and neutrophils, and help maintain BBB integrity. Reprinted with the permission from Ref. 238. Copyright © 2025 American Chemical Society

Text mining of the figure suggests these Homo sapiens genes: CCL2, TNF, IL16, CCR2, TLR2
